# ARF4-ASAP1-PKD1 complex
Organism: Canis lupus familiaris
Source: CORUM 5.0

Subunits:
ARF4
ASAP1
PKD1